Organism: Homo sapiens

Regulation collected from pathway and interaction resources:
AGRN (Agrin) activates [this gene product] [CellTalkDB, Cellinker, Fantom5, HINT, Ramilowski2015, Reactome, SIGNOR, connectomeDB2020, iTALK, talklr; PMID 18848351, 37252960, 23458718]
SOST (Sclerostin) acts on [this gene product] [HINT, ICELLNET, IntAct, connectomeDB2020; PMID 21471202, 33961781, 19936252]
APOE (Apolipoprotein E) acts on [this gene product] [CellTalkDB; PMID 25688974]
DKK1 (Dickkopf-related protein 1) acts on [this gene product] [connectomeDB2020; PMID 19936252]
F8 (Coagulation factor VIII) acts on [this gene product] [Cellinker; PMID 12871303]
FN1 (Fibronectin) acts on [this gene product] [Cellinker; PMID 12871303]
LDLR (Low-density lipoprotein receptor) acts on [this gene product] [Cellinker; PMID 12871303]
SDF2L1 (Stromal cell-derived factor 2-like protein 1) activates [this gene product] [SIGNOR; PMID 24140340]
SOSTDC1 (Sclerostin domain-containing protein 1) acts on [this gene product] [connectomeDB2020; PMID 20724449]
THBS1 (Thrombospondin-1) acts on [this gene product] [Cellinker; PMID 12871303]
THBS2 (Thrombospondin-2) acts on [this gene product] [Cellinker; PMID 12871303]
E2F4 (Transcription factor E2F4) regulates transcription of [this gene product] [HOCOMOCO, HTRIdb, JASPAR, PAZAR, ReMap, DoRothEA confidence B; PMID 17531812]
FOXP3 (Forkhead box protein P3) regulates transcription of [this gene product] [HTRIdb; PMID 20554955]
Binding partners, no direction known: WHRN [HPRD, SPIKE; PMID 12421765, 17145710]

Intercellular roles and location: adhesion, cell adhesion, cell surface, intracellular, matrix adhesion, plasma membrane, plasma membrane transmembrane, receptor, transmembrane

Target: LRP4
Identifier: O75096
Protein name: Low-density lipoprotein receptor-related protein 4